# pantothenoylcysteine decarboxylase
EC 4.1.1.30
Class: Lyases > Carbon-carbon lyases > Carboxy-lyases
Systematic name: N-[(R)-pantothenoyl]-L-cysteine carboxy-lyase (pantetheine-forming)
Also called: pantothenylcysteine decarboxylase; N-[(R)-pantothenoyl]-L-cysteine carboxy-lyase

## Reaction
N-[(R)-pantothenoyl]-L-cysteine = pantetheine + CO2

## Reactions in KEGG
N-((R)-Pantothenoyl)-L-cysteine <=> Pantetheine + CO2 (R02972)

## Substrates
N-((R)-pantothenoyl)-L-cysteine

## Products
pantetheine; CO2

## Pathways
Pantothenate and CoA biosynthesis (map00770)

## History
EC 4.1.1.30 created 1961

## References
BROWN GM. Pantothenylcysteine, a precursor of pantetheine in Lactobacillus helveticus. J Biol Chem 226:651-61 (1957) PMID:13438850
